One subsystem of Recon3D, a genome-scale metabolic model of Homo sapiens, version 3.01: 69 reactions and 26 genes.

- H2O + N(2)-Acetyl-L-Ornithine => Acetate + Ornithine in the cytosol. Acetylornithine Deacetylase (EC 3.5.1.16), encoded by ACY1. PMID 2006156.
- H2O + N-Acetyl-L-Asparagine <=> Acetate + L-Asparagine in the cytosol. Aspartoacylase (EC 3.5.1.15), encoded by ACY3. PMID 10837925, 8252036.
- Glycine + L-Arginine <=> Ornithine + Guanidinoacetic Acid in the cytosol. Glycine Amidinotransferase, Cytosolic (EC 2.1.4.1), encoded by GATM. PMID 8547310.
- S-Adenosyl-L-Methionine + Guanidinoacetic Acid <=> H+ + S-Adenosyl-L-Homocysteine + Creatine in the cytosol. Guanidinoacetate N-Methyltransferase, Cytosolic (EC 2.1.1.2), encoded by GAMT or GAMT. PMID 2001229.
- ATP + Creatine <=> H+ + ADP + Phosphocreatine in the cytosol. ATP Creatine Kinase, Cytosolic (EC 2.7.3.2), encoded by CKB or CKM. PMID 2883200, 3034271. kegg C02305 MJC SAB c
- Phosphocreatine => Orthophosphate + Creatinine in the cytosol. Creatinine Synthase, no gene assigned.
- Creatine [cytosol] => Creatine [mitochondrion]. Creatine Transport To/from Mitochondria via Diffusion, no gene assigned. PMID 14977199, 3896131.
- ATP + Creatine <=> H+ + ADP + Phosphocreatine in the mitochondrion. ATP Creatine Kinase (EC 2.7.3.2), encoded by CKMT1B or CKMT2 or CKMT1A. PMID 1917943, 2914937. kegg C02305 MJC
- Phosphocreatine [mitochondrion] => Phosphocreatine [cytosol]. Phosphocreatine Transport To/from Mitochondria via Diffusion, no gene assigned. PMID 14977199, 3896131.
- H+ + Ornithine => CO2 + Putrescine in the cytosol. Ornithine Decarboxylase (EC 4.1.1.17), encoded by ODC1. PMID 2317811. JLR- added proton to balance
- S-Adenosylmethioninamine + Putrescine => H+ + 5-Methylthioadenosine + Spermidine in the cytosol. Spermidine Synthase (EC 2.5.1.16), encoded by SRM. PMID 2069720, 8343131.
- S-Adenosylmethioninamine + Spermidine => H+ + Spermine + 5-Methylthioadenosine in the cytosol. Spermine Synthase (EC 2.5.1.22), encoded by SMS or SRM. PMID 7546290.
- H2O + Oxygen + Spermine => Hydrogen Peroxide + Ammonium + Spermine Monoaldehyde in the cytosol. RE0688 (EC 1.4.3.6), encoded by AOC3. PMID 10047787, 7040832.
- H2O + Oxygen + Spermine Monoaldehyde => Hydrogen Peroxide + Ammonium + Spermine Dialdehyde in the cytosol. RE0827 (EC 1.4.3.6), encoded by AOC3. PMID 10047787, 7040832.
- H2O + NAD+ + Spermine Monoaldehyde <=> 2 H+ + NADH + Spermic Acid 1 in the cytosol. RE2335, no gene assigned. PMID 10047787, 7040832.
- H2O + Oxygen + Spermidine => Hydrogen Peroxide + Ammonium + Spermidine Monoaldehyde 2 in the cytosol. RE0689 (EC 1.4.3.6), encoded by AOC3. PMID 10047787, 7040832.
- H2O + Oxygen + Spermidine Monoaldehyde 2 => Hydrogen Peroxide + Ammonium + Spermidine Dialdehyde in the cytosol. RE0690 (EC 1.4.3.6), encoded by AOC3. PMID 10047787, 7040832. IT - 12dgr120 refers to 1,2-Diacyl-sn-glycerol (didodecanoyl, n-C12:0)
- H2O + NAD+ + Spermidine Monoaldehyde 2 <=> 2 H+ + NADH + Isoputreanine in the cytosol. RE2334 (EC 2.3.1.1), no gene assigned. PMID 10047787, 7040832.
- H2O + Oxygen + Spermidine => Hydrogen Peroxide + Ammonium + Spermidine Monoaldehyde 1 in the cytosol. RE0828 (EC 1.4.3.6), encoded by AOC3. PMID 10047787, 7040832.
- H2O + NAD+ + Spermidine Monoaldehyde 1 <=> 2 H+ + NADH + Putreanine in the cytosol. RE2333 (EC 1.14.99.10), no gene assigned. PMID 10047787, 7040832.
- H2O + Oxygen + Spermidine Monoaldehyde 1 => Hydrogen Peroxide + Ammonium + Spermidine Dialdehyde in the cytosol. RE3367 (EC 1.4.3.6), encoded by AOC3. PMID 10047787, 7040832.
- Acetyl Coenzyme A + Spermidine <=> H+ + CoA + N(1)-Acetylspermidine in the cytosol. Diamine N-Acetyltransferase (EC 2.3.1.57), no gene assigned. PMID 10978316. IT - fixed proton
- Acetyl Coenzyme A + N(1)-Acetylspermidine <=> H+ + CoA + N1,N8-Diacetylspermidine in the cytosol. RE1236, no gene assigned. IT - fixed proton
- H2O + Oxygen + N(1)-Acetylspermidine => Hydrogen Peroxide + Putrescine + Acetamidopropanal in the cytosol. N1-acetylspermidine oxidase (EC 1.5.3.11), no gene assigned. PMID 11454677, 9359869.
- Acetyl Coenzyme A + Spermidine <=> H+ + CoA + N(8)-Acetylspermidine in the cytosol. RE1235C, no gene assigned. IT - fixed proton
- NAD+ + Spermidine <=> H+ + NADH + Dehydrospermidine in the cytosol. Deoxyhypusine Synthase (EC 2.5.1.46), no gene assigned. PMID 9188485.
- Dehydrospermidine <=> Trimethylenediaminium + 1-Pyrroline in the cytosol. Deoxyhypusine Synthase (EC 2.5.1.46), no gene assigned. PMID 9188485.
- L-Lysine + Spermidine <=> Trimethylenediaminium + Deoxyhypusine in the cytosol. Deoxyhypusine Synthase (EC 2.5.1.46), no gene assigned. PMID 9188485.
- 4-Aminobutanal <=> H2O + 1-Pyrroline in the cytosol. RE0691 (EC 2.6.1.82), no gene assigned. PMID 10047787, 7040832.
- H+ + NADPH + N-Acetyl-L-Gamma-Glutamyl Phosphate => NADP+ + Orthophosphate + 2-Acetamido-5-Oxopentanoate in the mitochondrion. N-Acetyl-G-Glutamyl-Phosphate Reductase, Irreversible, Mitochondrial (EC 1.2.1.38), encoded by ALDH18A1.
- H2O + L-Arginine => Urea + Ornithine in the mitochondrion. Arginase, Mitochondrial (EC 3.5.3.1), encoded by ARG2. PMID 9144563.
- Ornithine + Carbamoyl Phosphate => H+ + Orthophosphate + L-Citrulline in the mitochondrion. Ornithine Carbamoyltransferase, Irreversible (EC 2.1.3.3), encoded by OTC. PMID 12538786, 6372096.
- 2-Oxoglutarate + Ornithine <=> L-Glutamate + L-Glutamate 5-Semialdehyde in the mitochondrion. Ornithine Transaminase Reversible, Mitochondrial (EC 2.6.1.13), encoded by OAT. PMID 9514741. kh 1/7/03 SAB m
- H2O + NAD+ + L-Glutamate 5-Semialdehyde <=> 2 H+ + NADH + L-Glutamate in the mitochondrion. L-Glutamate 5-Semialdehyde:NAD+ Oxidoreductase (EC 1.5.1.12), encoded by ALDH4A1. PMID 1286669, 2211729.
- L-Glutamate + Acetyl Coenzyme A => H+ + CoA + N-Acetyl-L-Glutamate in the mitochondrion. N-Acteylglutamate Synthase, Mitochondrial (EC 2.3.1.1), encoded by NAGS. PMID 12459178.
- L-Glutamate + ATP => ADP + L-Glutamate 5-Phosphate in the mitochondrion. Glutamate 5-Kinase, Mitochondrial (EC 2.7.2.11), encoded by ALDH18A1. PMID 10037775.
- H+ + NADPH + L-Glutamate 5-Phosphate => NADP+ + Orthophosphate + L-Glutamate 5-Semialdehyde in the mitochondrion. Glutamate-5-Semialdehyde Dehydrogenase, Mitochondrial (EC 1.2.1.41), encoded by ALDH18A1. PMID 10037775. SAB m TDV: name change from G5SDm
- Urea [cytosol] <=> Urea [mitochondrion]. Urea Transport via Diffusion, encoded by AQP9. PMID 12096044, 16126913, 9733774.
- FAD + Sarcosine + 5,6,7,8-Tetrahydrofolate => FADH2 + Glycine + 5,10-Methylenetetrahydrofolate in the mitochondrion. Sarcosine Dehydrogenase, Mitochondrial (EC 1.5.99.2), encoded by SARDH. PMID 10444331. SAB EC # is questionable overall reaction is questionable
- H2O + CO2 + 2 ATP + Ammonium => 3 H+ + 2 ADP + Orthophosphate + Carbamoyl Phosphate in the mitochondrion. Carbon-Dioxide:Ammonia Ligase (ADP-Forming, Carbamate-Phosphorylating) (EC 6.3.4.16), encoded by CPS1. PMID 15897806, 175068, 2893372, 3886433, 4347313, 7248316.
- Pyruvate + L-Glutamine => L-Alanine + 2-Oxoglutaramate in the cytosol. L-Glutamine:Pyruvate Aminotransferase (EC 2.6.1.15), no gene assigned. PMID 12850267, 1296212, 3003500, 4762917, 4797019, 4822504, 5059882.
- H2O + 2-Oxoglutaramate => Ammonium + 2-Oxoglutarate in the cytosol. 2-Oxoglutaramate Amidohydrolase (EC 3.5.1.3), encoded by NIT2. PMID 3003502, 319948, 4436326, 5114531, 894284.
- 2-Oxoglutarate + (S)-2-Aminobutanoate <=> 2-Oxobutanoate + L-Glutamate in the cytosol. Alanine Transaminase (EC 2.6.1.2), no gene assigned. PMID 6820415.
- Pyruvate + L-Glutamine => L-Alanine + 2-Oxoglutaramate in the mitochondrion. L-Glutamine:Pyruvate Aminotransferase (EC 2.6.1.15), no gene assigned. PMID 12850267, 1296212, 3003500, 4762917, 4797019, 4822504, 5059882.
- H2O + 2-Oxoglutaramate => 2-Oxoglutarate + Ammonium in the mitochondrion. 2-Oxoglutaramate Amidohydrolase (EC 3.5.1.3), encoded by NIT2. PMID 3003502, 319948, 4436326, 5114531, 894284.
- H2O + Oxygen + Spermine => Ammonium + Hydrogen Peroxide + Spermine Monoaldehyde in the extracellular space. RE0688 (EC 1.4.3.6), encoded by AOC1. PMID 10047787, 7040832.
- H2O + Oxygen + Spermine Monoaldehyde => Ammonium + Hydrogen Peroxide + Spermine Dialdehyde in the extracellular space. RE0827 (EC 1.4.3.6), encoded by AOC1. PMID 10047787, 7040832.
- Oxygen + H2O + Spermine => Hydrogen Peroxide + Ammonium + Spermine Monoaldehyde in the peroxisome. RE0688 (EC 1.4.3.6), encoded by AOC1. PMID 10047787, 7040832.
- Oxygen + H2O + Spermine Monoaldehyde => Hydrogen Peroxide + Ammonium + Spermine Dialdehyde in the peroxisome. RE0827 (EC 1.4.3.6), encoded by AOC1. PMID 10047787, 7040832.
- H2O + Oxygen + Spermidine => Ammonium + Hydrogen Peroxide + Spermidine Monoaldehyde 2 in the extracellular space. RE0689 (EC 1.4.3.6), encoded by AOC1. PMID 10047787, 7040832.
- H2O + Oxygen + Spermidine Monoaldehyde 2 => Ammonium + Hydrogen Peroxide + Spermidine Dialdehyde in the extracellular space. RE0690 (EC 1.4.3.6), encoded by AOC1. PMID 10047787, 7040832.
- H2O + Oxygen + Spermidine => Ammonium + Hydrogen Peroxide + Spermidine Monoaldehyde 1 in the extracellular space. RE0828 (EC 1.4.3.6), encoded by AOC1. PMID 10047787, 7040832.
- H2O + Oxygen + Spermidine Monoaldehyde 1 => Ammonium + Hydrogen Peroxide + Spermidine Dialdehyde in the extracellular space. RE3367 (EC 1.4.3.6), encoded by AOC1. PMID 10047787, 7040832.
- Acetyl Coenzyme A + Spermine <=> H+ + CoA + N(1)-Acetylspermine in the peroxisome. Diamine N-Acetyltransferase (EC 2.3.1.57), no gene assigned. PMID 10978316. IT - fixed proton
- Oxygen + H2O + N(1)-Acetylspermine => Hydrogen Peroxide + Spermidine + Acetamidopropanal in the peroxisome. RE1539 (EC 1.5.3.11), encoded by PAOX. PMID 11454677, 9359869.
- Oxygen + H2O + Spermidine => Hydrogen Peroxide + Ammonium + Spermidine Monoaldehyde 2 in the peroxisome. RE0689 (EC 1.4.3.6), encoded by AOC1. PMID 10047787, 7040832.
- Oxygen + H2O + Spermidine Monoaldehyde 2 => Hydrogen Peroxide + Ammonium + Spermidine Dialdehyde in the peroxisome. RE0690 (EC 1.4.3.6), encoded by AOC1. PMID 10047787, 7040832.
- Oxygen + H2O + Spermidine => Hydrogen Peroxide + Ammonium + Spermidine Monoaldehyde 1 in the peroxisome. RE0828 (EC 1.4.3.6), encoded by AOC1. PMID 10047787, 7040832.
- Oxygen + H2O + Spermidine Monoaldehyde 1 => Hydrogen Peroxide + Ammonium + Spermidine Dialdehyde in the peroxisome. RE3367 (EC 1.4.3.6), encoded by AOC1. PMID 10047787, 7040832.
- Acetyl Coenzyme A + N(1)-Acetylspermine <=> H+ + CoA + N(1),N(12)-Diacetylspermine in the cytosol. RE1240 (EC 3.2.1.1), no gene assigned. IT - fixed proton
- H2O + Oxygen + N(1),N(12)-Diacetylspermine => Hydrogen Peroxide + N(1)-Acetylspermidine + Acetamidopropanal in the cytosol. RE1538 (EC 1.5.3.11), no gene assigned. PMID 11454677, 9359869.
- Oxygen + H2O + N(1),N(12)-Diacetylspermine => Hydrogen Peroxide + N(1)-Acetylspermidine + Acetamidopropanal in the peroxisome. RE1538 (EC 1.5.3.11), encoded by PAOX. PMID 11454677, 9359869.
- Oxygen + H2O + N(1)-Acetylspermidine => Hydrogen Peroxide + Putrescine + Acetamidopropanal in the peroxisome. RE1537 (EC 1.5.3.11), encoded by PAOX. PMID 11454677, 9359869.
- H2O + Oxygen + N(1)-Acetylspermine => Hydrogen Peroxide + Spermidine + Acetamidopropanal in the cytosol. N1-acetylspermine oxidase (EC 1.5.3.11), no gene assigned. PMID 11454677, 9359869.
- Acetyl Coenzyme A + L-Asparagine <=> H+ + CoA + N-Acetyl-L-Asparagine in the mitochondrion. Amino-Acid N-Acetyltransferase (EC 2.3.1.1), encoded by NAGS. PMID 12459178, 12594532.
- Gama-L-Glutamyl-L-Alpha-Aminobutyrate <=> 5-Oxoprolinate + (S)-2-Aminobutanoate in the cytosol. Gamma-Glutamylcyclotransferase (EC 2.3.2.4), no gene assigned. PMID 2570694, 6150932.
- Gama-Glutamylglutathione <=> Reduced Glutathione + 5-Oxoprolinate in the cytosol. Gamma-Glutamylcyclotransferase (EC 2.3.2.4), no gene assigned. PMID 2570694, 6150932.
- H2O + L-Arginine => Ornithine + Urea in the cytosol. Arginase (EC 3.5.3.1), encoded by ARG1 or ARG2. PMID 1008818.
- L-Glutamate 5-Semialdehyde => H2O + H+ + 1-Pyrroline-5-Carboxylate in the cytosol. L-Glutamate 5-Semialdehyde Dehydratase (Spontaneous) (EC 2.4.1.38), no gene assigned. PMID 10037775. Needed in L-proline biosynthesis

Subsystem: Urea cycle